RHEA:81163: presphingofungin + 2 reduced [NADPH--hemoprotein reductase] + O2 = sphingofungin B1 + 2 oxidized [NADPH--hemoprotein reductase] + H2O + 2 H(+)

Participants:
- presphingofungin [presphingofungin zwitterion]: CHEBI:231805; formula C20H37NO4, charge 0; SMILES CCCCCCC/C=C/CCCC/C=C/[C@H](O)C[C@H](O)[C@H]([NH3+])C(=O)[O-]
- O2 [dioxygen]: CHEBI:15379; formula O2, charge 0; SMILES O=O
- 2 x reduced [NADPH--hemoprotein reductase]: GENERIC:11964; reactive part FMNH2 (CHEBI:57618)
- sphingofungin B1 [sphingofungin B1 zwitterion]: CHEBI:231806; formula C20H39NO5, charge 0; SMILES CCCCCC[C@@H](O)CCCCCC/C=C/[C@H](O)C[C@H](O)[C@H]([NH3+])C(=O)[O-]
- H2O [water]: CHEBI:15377; formula H2O, charge 0; SMILES O
- 2 x oxidized [NADPH--hemoprotein reductase]: GENERIC:11965; reactive part FMN (CHEBI:58210)
- 2 x H(+) [hydron]: CHEBI:15378; formula H, charge 1; SMILES [H+]
Reaction SMILES (left to right): CCCCCCC/C=C/CCCC/C=C/[C@H](O)C[C@H](O)[C@H]([NH3+])C(=O)[O-].CC1=C(C)C=C2C(=C1)NC1=C(NC(=O)NC1=O)N2C[C@H](O)[C@H](O)[C@H](O)COP(=O)([O-])[O-].CC1=C(C)C=C2C(=C1)NC1=C(NC(=O)NC1=O)N2C[C@H](O)[C@H](O)[C@H](O)COP(=O)([O-])[O-].O=O>>CCCCCC[C@@H](O)CCCCCC/C=C/[C@H](O)C[C@H](O)[C@H]([NH3+])C(=O)[O-].CC1=C(C)C=C2C(=C1)/N=C1/C(=O)[N-]C(=O)N=C1N2C[C@H](O)[C@H](O)[C@H](O)COP(=O)([O-])[O-].CC1=C(C)C=C2C(=C1)/N=C1/C(=O)[N-]C(=O)N=C1N2C[C@H](O)[C@H](O)[C@H](O)COP(=O)([O-])[O-].[H]O[H].[H+].[H+]
Status: approved, chemically balanced.
Cross-references: MetaCyc RXN-24024

Enzymes curated in Swiss-Prot (1 proteins, 1 organisms):
- Aspergillus fumigatus (strain CBS 144.89 / FGSC A1163 / CEA10) (Neosartorya fumigata): sphH, Cytochrome P450 monooxygenase sphH (B0XZV0; physiological direction left-to-right; experimental; PMID:35023724)

Literature: PMID:35023724
